CTP biosynthesis via de novo pathway in Shewanella sp. (strain MR-7)

Class: Pyrimidine metabolism

Sub-pathway: UDP from UMP (UMPK route)
Step 1 of 1: Uridylate kinase, gene pyrH (Shewmr7_2706), UniProt Q0HT64, EC 2.7.4.22
  UMP + ATP = UDP + ADP [RHEA:24400]
  Regulation: Allosterically activated by GTP. Inhibited by UTP.
  Location: Cytoplasm
  Evidence for the pathway: by sequence model

Sub-pathway: CTP from UDP
Step 2 of 2: CTP synthase, gene pyrG (Shewmr7_1185), UniProt Q0HXH1, EC 6.3.4.2
  UTP + L-glutamine + ATP + H2O = CTP + L-glutamate + ADP + phosphate + 2 H(+) [RHEA:26426]
  L-glutamine + H2O = L-glutamate + NH4(+) [RHEA:15889]
  UTP + NH4(+) + ATP = CTP + ADP + phosphate + 2 H(+) [RHEA:16597]
  Regulation: Allosterically activated by GTP, when glutamine is the substrate; GTP has no effect on the reaction when ammonia is the substrate. The allosteric effector GTP functions by stabilizing the protein conformation that binds the tetrahedral intermediate(s) formed during glutamine hydrolysis. Inhibited by the product CTP, via allosteric rather than competitive inhibition.
  Evidence for the pathway: by sequence model
